trans-10,cis-12-conjugated linoleic acid
Mus musculus, Comparative Toxicogenomics Database, MeSH C496197

Trans-10,cis-12-conjugated linoleic acid results in decreased expression of mRNA:
- Bcl2, Cav1, Plin1, Pparg, Retn, Slc2a4 (PMID 15888570)
- Acox1, Cpt1a, Fmo3, Por, Ppara (PMID 17217560)
- Thrsp (PMID 16988111)

Trans-10,cis-12-conjugated linoleic acid results in increased expression of mRNA:
- Casp3, Tnf, Ucp1, Ucp2 (PMID 15888570)
- Ereg, Ptgs2 (PMID 22583689)
- Fasn, Me1 (PMID 17217560)

Trans-10,cis-12-conjugated linoleic acid results in decreased activity of protein:
- Fmo3 (PMID 17217560)

Trans-10,cis-12-conjugated linoleic acid results in increased expression of protein:
- Ptgs2 (PMID 22583689)

Interactions in context:
- [AL 8810 results in decreased activity of PTGFR protein] inhibits the reaction [[trans-10,cis-12-conjugated linoleic acid results in increased abundance of Dinoprost] which results in increased expression of EREG] (PMID 22583689)
- [Meloxicam results in decreased activity of PTGS2 protein] inhibits the reaction [trans-10,cis-12-conjugated linoleic acid results in increased expression of EREG mRNA] (PMID 22583689)
- [trans-10,cis-12-conjugated linoleic acid promotes the reaction [PTGS2 protein results in increased chemical synthesis of Dinoprost]] which results in increased expression of EREG (PMID 22583689)
- [trans-10,cis-12-conjugated linoleic acid results in increased abundance of Dinoprost] which results in increased expression of EREG (PMID 22583689)
- [Meloxicam results in decreased activity of PTGS2 protein] inhibits the reaction [trans-10,cis-12-conjugated linoleic acid results in increased chemical synthesis of Dinoprost] (PMID 22583689)
- [N-(2-cyclohexyloxy-4-nitrophenyl)methanesulfonamide results in decreased activity of PTGS2 protein] inhibits the reaction [trans-10,cis-12-conjugated linoleic acid results in increased chemical synthesis of Dinoprost] (PMID 22583689)

Effects on cell and tissue processes:
- [Meloxicam results in decreased activity of PTGS2 protein] inhibits the reaction [trans-10,cis-12-conjugated linoleic acid affects positive regulation of prostaglandin biosynthetic process], in 3T3-L1 Cells (PMID 22583689)
- [N-(2-cyclohexyloxy-4-nitrophenyl)methanesulfonamide results in decreased activity of PTGS2 protein] inhibits the reaction [trans-10,cis-12-conjugated linoleic acid affects positive regulation of prostaglandin biosynthetic process], in 3T3-L1 Cells (PMID 22583689)
- trans-10,cis-12-conjugated linoleic acid affects positive regulation of prostaglandin biosynthetic process, in 3T3-L1 Cells (PMID 22583689)
